Relations of Homo sapiens CPNE4 in Comparative Toxicogenomics Database, through Pathway Commons
Pathway Commons computed the links between genes from records about chemicals. Many just mean that two genes share a chemical or a treatment in the cited papers.

CPNE4 has its expression controlled by NOG [PMID 27188386]; PPARA [PMID 19710929].
CPNE4 is affected by Arsenic [PMID 25304211]; CGP 52608 [PMID 28238834]; O-methyleugenol [PMID 32234424]; aflatoxin B1 [PMID 27153756, 32234424]; all-trans-retinoic acid [PMID 21934132, 23724009]; belinostat [PMID 26272509, 27188386]; benzo[a]pyrene [PMID 22316170, 27901495]; bisphenol A [PMID 31601247]; cadmium atom [PMID 35301059]; cisplatin [PMID 27392435]; clothianidin [PMID 31626844]; cyclosporin A [PMID 20106945]; dorsomorphin [PMID 27188386]; entinostat [PMID 26272509, 27188386]; formaldehyde [PMID 23649840]; methyl methanesulfonate [PMID 23649840]; nickel atom [PMID 25583101]; panobinostat [PMID 26272509, 27188386]; paracetamol [PMID 29067470]; pirinixic acid [PMID 19710929]; silicon dioxide [PMID 25895662]; sunitinib [PMID 31533062]; trichostatin A [PMID 24935251]; triclosan [PMID 30510588]; valproic acid [PMID 23179753, 24383497, 24935251, 25979313, 26272509, 27188386 and 1 more].
CPNE4 is in a complex with RORA.